(3S)-2,3-epoxy-2,3-dihydrosqualene mutase (cyclizing, baruol-forming)
KEGG reaction R09917

Equation
(S)-2,3-Epoxysqualene <=> Baruol

Compounds
- (S)-2,3-Epoxysqualene (C01054, C30H50O)
- Baruol (C20200, C30H50O)

Substrate-product pairs
- (S)-2,3-Epoxysqualene / Baruol (RC02722)

Pathways
- Sesquiterpenoid and triterpenoid biosynthesis (map00909)

Enzymes
- baruol synthase (EC 5.4.99.57)

Orthologs
- baruol synthase (BARS1, K16206): Arabidopsis BARS1

Cross-references
- RHEA: 31990
